Putative uncharacterized protein BMP2K (gene BMP2K, UniProt Q4W5H2, HMDBP09486, locus 4q21.21); also called SubName: cDNA FLJ78410, highly similar to Homo sapiens BMP2 inducible kinase (BMP2K), transcript variant 2, mRNA

Organism: Homo sapiens
Type: enzyme
EC: 2.7.11.1
General function: Involved in protein kinase activity
Domains: Pkinase (PF00069)

Associated metabolites
Adenosine triphosphate; ADP

Gene Ontology
Function: atp binding; protein serine/threonine kinase activity; protein kinase activity; adenyl ribonucleotide binding; adenyl nucleotide binding; purine nucleoside binding; nucleoside binding; kinase activity; transferase activity; binding; catalytic activity; transferase activity, transferring phosphorus-containing groups
Process: metabolic process; cellular metabolic process; phosphorus metabolic process; phosphate metabolic process; phosphorylation; protein amino acid phosphorylation